Organism: Pseudomonas syringae pv. tomato (strain ATCC BAA-871 / DC3000)

Sub-pathway: glycine from L-serine
Step 1 of 1: Serine hydroxymethyltransferase 1, gene glyA1 (PSPTO_0461), UniProt Q88AD1, EC 2.1.2.1
  (6R)-5,10-methylene-5,6,7,8-tetrahydrofolate + glycine + H2O = (6S)-5,6,7,8-tetrahydrofolate + L-serine [RHEA:15481]
  Cofactors: pyridoxal 5'-phosphate
  Location: Cytoplasm
  Evidence for the pathway: by sequence model
Step 1 of 1: Serine hydroxymethyltransferase 2, gene glyA2 (PSPTO_4632), UniProt Q87WC1, EC 2.1.2.1
  (6R)-5,10-methylene-5,6,7,8-tetrahydrofolate + glycine + H2O = (6S)-5,6,7,8-tetrahydrofolate + L-serine [RHEA:15481]
  Cofactors: pyridoxal 5'-phosphate
  Location: Cytoplasm
  Evidence for the pathway: by sequence model

Pathway: glycine biosynthesis (amino-acid biosynthesis) in Pseudomonas syringae pv. tomato (strain ATCC BAA-871 / DC3000).
